Pathway figure: BAK1: a precise adaptor in plant immune signaling
Paper: Mastering the balance: BAK1’s dual roles in steering plant growth and immunity. Yujun Wu, et al. Hortic Res. 2025 Nov;12(11). PMC12574541, F3

Caption: BAK1: a precise adaptor in plant immune signaling. The BAK1–FLS2 receptor complex serves as a paradigmatic example of the intricate regulation of plant immune signaling. Upon flg22 perception, FLS2 interacts with BAK1, setting off a phosphorylation cascade. Activated BAK1 then phosphorylates a diverse array of proteins, including RLK, RLCK, channel proteins, G proteins, and E3 ubiquitin ligases. This comprehensive phosphorylation event orchestrates the regulation of plant immune signal transduction. Concurrently, the activated FLS2–BAK1 complex fine-tunes immune responses by modulating endocytosis recycling or degradation pathways, as well as the ubiquitin–proteasome degradation pathway, ensuring a precise control of plant immune activation. Simultaneously, BAK1’s homeostasis is maintained through proteolytic processing, a conserved mechanism across species that is pivotal for plant immunity, growth, and the containment of cell death. The interplay between BAK1 and its interacting partners not only highlights the complexity of immune signaling but also underscores the importance of BAK1 as a central node in balancing plant growth and defense mechanisms
